threo-isohomocitrate (cpd15888) in ModelSEED biochemistry

formula C7H7O7, charge -3, mass 203.0

BiGG hicit, ihcit_T

Formed in:
- H2O + cis-Homoaconitate <=> threo-isohomocitrate (rxn10472)
Consumed in:
- NAD + threo-isohomocitrate <=> NADH + CO2 + 2-oxohexanedioic acid (rxn10612)